Uranium
Caenorhabditis elegans, Comparative Toxicogenomics Database, MeSH D014501

Interactions in context:
- MTL-1 protein affects the susceptibility to Uranium (PMID 19617453)
